S-(3-Methylbutanoyl)-dihydrolipoamide-E (cpd14699) in ModelSEED biochemistry

formula C13H24NO2RS2, charge 0, mass 291.0; SMILES *NC(=O)CCCCC(S)CCSC(=O)CC(C)C

Synonyms: [Dihydrolipoyllysine-residue (2-methylpropanoyl)transferase] S-(3-methylbutanoyl)dihydrolipoyllysine

KEGG C15975

Formed in:
- 4MOP + Lipoamide <=> CO2 + S-(3-Methylbutanoyl)-dihydrolipoamide-E (rxn06031, EC 1.2.4.4)
- Dihydrolipoamide + Isovaleryl-CoA <=> CoA + H+ + S-(3-Methylbutanoyl)-dihydrolipoamide-E (rxn06586, EC 2.3.1.168)
- Lipoamide + 3-Methyl-1-hydroxybutyl-TPP <=> TPP + H+ + S-(3-Methylbutanoyl)-dihydrolipoamide-E (rxn07433, EC 1.2.4.4)
- H+ + 4MOP + Enzyme N6-(lipoyl)lysine <=> CO2 + S-(3-Methylbutanoyl)-dihydrolipoamide-E (rxn39309)
- Isovaleryl-CoA + Enzyme N6-(dihydrolipoyl)lysine <=> CoA + S-(3-Methylbutanoyl)-dihydrolipoamide-E (rxn39442)
- 3-Methyl-1-hydroxybutyl-TPP + Enzyme N6-(lipoyl)lysine <=> TPP + S-(3-Methylbutanoyl)-dihydrolipoamide-E (rxn39827)